MNXR133711: penicillin amidase

Reaction: 7-Desacetoxycephalosporanic acid + D-4-hydroxyphenylglycine = cefadroxil + H2O
Not balanced or not checked.
Compounds:
- 7-Desacetoxycephalosporanic acid (MNXM164387; sabiorkM:23208)
- D-4-hydroxyphenylglycine (MNXM4544; chebi:57475), C8H9NO3, charge 0, SMILES [NH3+][C@@H](C(=O)[O-])C1=CC=C(O)C=C1
- cefadroxil (MNXM45942; chebi:3479), C16H17N3O5S, charge 0, SMILES CC1=C(C(=O)O)N2C(=O)[C@@H](NC(=O)[C@H](N)C3=CC=C(O)C=C3)[C@H]2SC1
- H2O (WATER; mnx:WATER), H2O, charge 0, SMILES [H]O[H]
EC numbers: 3.5.1.11 (penicillin amidase)

The same reaction in each source database:
- SABIO-RK 8135: H2O + Cefadroxil = D-4-Hydroxyphenylglycine + 7-Desacetoxycephalosporanic acid
